FRA10AC1 (fragile site, folic acid type, rare, fra(10)(q23.3) or fra(10)(q24.2) candidate 1)
Signalling relations curated in SPIKE. Organism: Homo sapiens.

Interacts with: ADPRS (IP) [PMID 16169070]; GDPD2 (IP) [PMID 16169070]; GLRX3 (IP) [PMID 16169070]; HES1 (Y2H) [PMID 16169070]; HABP4 (IP) [PMID 16169070]; VPS29 (IP) [PMID 16169070]; RPS14 (IP) [PMID 16713569]; GATD3 (IP) [PMID 16169070]; C7orf25 (IP) [PMID 16169070]; MAP3K12 (IP) [PMID 16169070]; EEF1D (IP) [PMID 16169070]; MOGAT3 (Y2H) [PMID 16169070]